One subsystem of Larocque2014 - Clostridium metabolic network reconstruction (BioModels MODEL1407050000), a genome-scale metabolic model of Clostridioides difficile 630: 7 reactions.

reaction | equation | compartment | EC | gene rule | PMID
Adenosine 3',5'-bisphosphate 3'-phosphohydrolase | H2O + adenosine 3',5'-bisphosphate -> phosphate + AMP | cytosol | 3.1.3.7 | - | -
hydrogen-sulfide:NAD+ oxidoreductase | 3 NADH + 3 H+ + sulfite -> 3 H2O + 3 NAD+ + hydrogen sulfide | cytosol | 1.8.1.2 | - | -
Hydrogen-sulfide:ferredoxin oxidoreductase | 3 H2O + 6 oxidized ferredoxin + hydrogen sulfide <-> 6 H+ + 6 reduced ferredoxin + sulfite | cytosol | 1.8.7.1 | - | -
3-mercaptopyruvate sulfurtransferase | sulfite + 3-mercaptopyruvate <-> pyruvate + H+ + thiosulfate | cytosol | 2.8.1.2 | - | -
thiosulfate sulfurtransferase | H+ + hydrogen cyanide + thiosulfate -> sulfite + thiocyanate | cytosol | 2.8.1.1 | - | -
sulfite reduction | 6 H+ + sulfite -> 3 H2O + hydrogen sulfide | cytosol | - | - | -
hydrogen-sulfide:NADP+ oxidoreductase | 3 H+ + 3 NADPH + sulfite -> 3 H2O + 3 NADP+ + hydrogen sulfide | cytosol | 1.8.1.2 | - | -

Subsystem: Sulfite metabolism